4-chloro-2-methyl-cis,cis-muconate (cpd22755) in ModelSEED biochemistry

formula C7H5ClO4, charge -2, mass 190.0; SMILES C/C(=C/C(Cl)=C\C(=O)[O-])C(=O)[O-]; InChIKey XBKOCRJFTBXJCV-VOERYJCWSA-L

MetaCyc CPD-10646

Formed in:
- O2 + 5-Chloro-3-methylcatechol => 2 H+ + 4-chloro-2-methyl-cis,cis-muconate (rxn25921)
Consumed in:
- 4-chloro-2-methyl-cis,cis-muconate <=> Cl- + 2-methyl-cis-dienelactone (rxn25922)
- 4-chloro-2-methyl-cis,cis-muconate <=> Cl- + 2-methyl-trans-dienelactone (rxn25923)
- H+ + 4-chloro-2-methyl-cis,cis-muconate => 3-chloro-5-methyl-muconolactone (rxn25924)